Organism: Salmonella typhi

Member: Cellulose synthase catalytic subunit [UDP-forming], gene bcsA (STY4181), UniProt Q8Z291, EC 2.4.1.12
  [(1->4)-beta-D-glucosyl](n) + UDP-alpha-D-glucose = [(1->4)-beta-D-glucosyl](n+1) + UDP + H(+) [RHEA:19929]
  Cofactors: Mg(2+)
  Regulation: Activated by bis-(3'-5') cyclic diguanylic acid (c-di-GMP).
  Location: Cell inner membrane; Multi-pass membrane protein
Member: Cyclic di-GMP-binding protein, gene bcsB (STY4182), UniProt Q8Z290
  Location: Cell inner membrane; Single-pass type I membrane protein
  Function: Binds the cellulose synthase activator, bis-(3'-5') cyclic diguanylic acid (c-di-GMP).
Member: Endoglucanase, gene bcsZ (STY4183), UniProt Q8Z289, EC 3.2.1.4
  Endohydrolysis of (1->4)-beta-D-glucosidic linkages in cellulose, lichenin and cereal beta-D-glucans.
  Location: Secreted
  Function: Hydrolyzes carboxymethylcellulose.
Member: Probable diguanylate cyclase DgcQ, gene dgcQ (STY2194), UniProt Q8Z5R0, EC 2.7.7.65
  2 GTP = 3',3'-c-di-GMP + 2 diphosphate [RHEA:24898]
  Cofactors: Mg(2+)
  Location: Cell inner membrane; Multi-pass membrane protein
  Evidence for the pathway: by similarity

Pathway: bacterial cellulose biosynthesis (glycan metabolism) in Salmonella typhi.
